Bile Acids and Salts
Homo sapiens, Comparative Toxicogenomics Database, MeSH D001647

Bile Acids and Salts results in increased expression of mRNA:
- ALG6, ALG8, EIF4A2, PAIP2, PDIA5, RAB1A, RCN2, SFT2D1, SRP54, STXBP3, TRAM1 (PMID 18556422)
- ACTA2, COL1A1, COL4A1, FN1, MIR122, MIR192, MIR34A, MMP2, TGFB1, TNF (PMID 31195089)
- IL6, SLC9A1, VIL1 (PMID 21127259)
- ABCB11 (PMID 12705905)

Bile Acids and Salts results in increased expression of protein:
- BAG3, CDX2, EGFR, KRT18, KRT8, MCL1, NFKB1, PTGS2, RELA, STAT3, VIL1 (PMID 21127259)
- ACTA2, COL1A1, FN1, VIM (PMID 31195089)

Bile Acids and Salts results in increased activity of protein:
- ABCC3 (PMID 17569508)
- NR1H4 (PMID 12705905)
- NR1I2 (PMID 15718292)

Bile Acids and Salts analog results in increased expression of mRNA:
- ABCB11, NR0B2 (PMID 15145977)

Bile Acids and Salts results in decreased expression of protein:
- CYP7A1 (PMID 31195089)
- TP53 (PMID 21127259)

Bile Acids and Salts analog results in increased activity of protein:
- GPBAR1 (PMID 32738331)
- NR1H4 (PMID 15145977)

Bile Acids and Salts results in increased expression of protein modified form:
- MTOR, STAT3 (PMID 21127259)

Bile Acids and Salts analog results in decreased expression of mRNA:
- CYP7A1 (PMID 15145977)

Bile Acids and Salts results in decreased expression of mRNA:
- CYP7A1 (PMID 31195089)

Bile Acids and Salts results in decreased activity of protein:
- GSTZ1 (PMID 1846734)

Bile Acids and Salts affects the activity of protein:
- HNF4A (PMID 15576845)

Bile Acids and Salts results in increased secretion of protein:
- IL6 (PMID 21127259)

Bile Acids and Salts results in increased localization of protein:
- STAT3 (PMID 21127259)

Interactions in context:
- ABCB11 protein affects the export of Bile Acids and Salts (PMID 15696852, 21056966)
- ABCB11 protein affects the secretion of Bile Acids and Salts (PMID 15841457)
- ABCB11 protein affects the transport of Bile Acids and Salts (PMID 12663868, 15582136)
- pregna-4,17-diene-3,16-dione inhibits the reaction [Bile Acids and Salts results in increased expression of ABCB11 mRNA] (PMID 12705905)
- TAK-875 inhibits the reaction [ABCB11 protein results in increased transport of Bile Acids and Salts] (PMID 28108665)
- ABCC2 protein affects the transport of Bile Acids and Salts (PMID 12663868)
- Bile Acids and Salts promotes the reaction [ABCC2 protein affects the transport of estradiol-17 beta-glucuronide] (PMID 12704183)
- estradiol-17 beta-glucuronide promotes the reaction [ABCC2 protein affects the transport of Bile Acids and Salts] (PMID 12704183)
- TAK-875 affects the reaction [ABCC2 protein results in increased transport of Bile Acids and Salts] (PMID 28108665)
- TAK-875 inhibits the reaction [ABCC2 protein results in increased transport of Bile Acids and Salts] (PMID 28108665)
- ABCC3 protein affects the transport of Bile Acids and Salts (PMID 12663868)
- Bile Acids and Salts inhibits the reaction [ABCC3 protein affects the transport of estradiol-17 beta-glucuronide] (PMID 12704183)
- TAK-875 inhibits the reaction [ABCC3 protein results in increased transport of Bile Acids and Salts] (PMID 28108665)
- ABCC4 protein affects the transport of Bile Acids and Salts (PMID 15841457)
- TAK-875 inhibits the reaction [ABCC4 protein results in increased transport of Bile Acids and Salts] (PMID 28108665)
- Bile Acids and Salts results in decreased expression of and results in decreased secretion of ALB protein (PMID 31195089)
- CYP27A1 protein results in increased chemical synthesis of Bile Acids and Salts (PMID 16477808)
- [CYP27A1 protein results in increased chemical synthesis of Bile Acids and Salts] promotes the reaction [LDLR protein results in increased uptake of Cholesterol] (PMID 16477808)
- [CYP27A1 protein results in increased chemical synthesis of Bile Acids and Salts] which results in increased expression of and results in increased activity of HMGCR protein (PMID 16477808)
- [CYP27A1 protein results in increased chemical synthesis of Bile Acids and Salts] which results in increased expression of LDLR mRNA (PMID 16477808)
- CYP7A1 protein results in increased abundance of Bile Acids and Salts (PMID 2744357)
- CYP7A1 protein results in increased chemical synthesis of Bile Acids and Salts (PMID 15696852)
- alpha-cyano-(3,4-dihydroxy)-N-benzylcinnamide inhibits the reaction [Bile Acids and Salts results in increased expression of EGFR protein] (PMID 21127259)
- FGF19 protein affects the chemical synthesis of and affects the secretion of and affects the uptake of Bile Acids and Salts (PMID 22268002)
- FGFR4 protein results in decreased chemical synthesis of Bile Acids and Salts (PMID 15750181)
- alpha-cyano-(3,4-dihydroxy)-N-benzylcinnamide inhibits the reaction [Bile Acids and Salts results in increased expression of MCL1 protein] (PMID 21127259)
- Bile Acids and Salts results in increased phosphorylation of and results in increased activity of MTOR protein (PMID 21127259)
- Bile Acids and Salts inhibits the reaction [SLC10A1 protein results in increased uptake of Taurocholic Acid] (PMID 19464309)
- SLC10A1 protein affects the transport of Bile Acids and Salts (PMID 12663868, 15582136, 15841457)
- SLC10A1 protein affects the uptake of Bile Acids and Salts (PMID 15841457)
- SLC10A1 protein results in increased transport of Bile Acids and Salts (PMID 24211540)
- TAK-875 inhibits the reaction [SLC10A1 protein results in increased transport of Bile Acids and Salts] (PMID 28108665)
- SLC10A2 protein affects the transport of Bile Acids and Salts (PMID 12663868)
- Bile Acids and Salts inhibits the reaction [SLCO1B1 protein results in increased uptake of Phalloidine] (PMID 19464309)
- Bile Acids and Salts inhibits the reaction [SLCO1B1 protein results in increased uptake of Taurocholic Acid] (PMID 19464309)
- SLCO1B1 protein affects the transport of Bile Acids and Salts (PMID 15841457)
- SLCO1B1 protein affects the uptake of Bile Acids and Salts (PMID 15841457)
- TAK-875 inhibits the reaction [SLCO1B1 protein results in increased transport of Bile Acids and Salts] (PMID 28108665)
- SLCO1B3 protein affects the transport of Bile Acids and Salts (PMID 15841457)
- SLCO1B3 protein affects the uptake of Bile Acids and Salts (PMID 15841457)
- TAK-875 inhibits the reaction [SLCO1B3 protein results in increased transport of Bile Acids and Salts] (PMID 28108665)
- Bile Acids and Salts results in decreased expression of and results in decreased activity of SOD2 protein (PMID 21127259)
- alpha-cyano-(3,4-dihydroxy)-N-benzylcinnamide inhibits the reaction [Bile Acids and Salts results in increased expression of and results in increased activity of and results in increased phosphorylation of STAT3 protein] (PMID 21127259)
- Bile Acids and Salts results in increased activity of and results in increased phosphorylation of STAT3 protein (PMID 21127259)
- SULT2A1 protein results in increased sulfation of Bile Acids and Salts (PMID 15635043, 21839837)

Effects on cell and tissue processes:
- [1-Naphthylisothiocyanate affects bile acid metabolic process] which results in increased abundance of Bile Acids and Salts, in Liver, Cell Line, Tumor (PMID 36581201)
- 4-methyl-7,8-dihydroxycoumarin inhibits the reaction [[1-Naphthylisothiocyanate affects bile acid metabolic process] which results in increased abundance of Bile Acids and Salts], in Liver, Cell Line, Tumor (PMID 36581201)
- [Bosentan affects bile acid metabolic process] which results in decreased abundance of Bile Acids and Salts, in Liver, Cell Line, Tumor, Intracellular Space (PMID 35724847)
- [[Bosentan affects bile acid metabolic process] which results in decreased abundance of Bile Acids and Salts] which results in decreased abundance of Glycochenodeoxycholic Acid, in Liver, Cell Line, Tumor, Intracellular Space (PMID 35724847)
- [[Bosentan affects bile acid metabolic process] which results in decreased abundance of Bile Acids and Salts] which results in decreased abundance of Taurochenodeoxycholic Acid, in Liver, Cell Line, Tumor, Intracellular Space (PMID 35724847)
- [Lopinavir affects bile acid metabolic process] which results in decreased abundance of Bile Acids and Salts, in Liver, Cell Line, Tumor, Intracellular Space (PMID 35724847)
- [[Lopinavir affects bile acid metabolic process] which results in decreased abundance of Bile Acids and Salts] which results in decreased abundance of Glycochenodeoxycholic Acid, in Liver, Cell Line, Tumor, Intracellular Space (PMID 35724847)
- [[Lopinavir affects bile acid metabolic process] which results in decreased abundance of Bile Acids and Salts] which results in decreased abundance of Taurochenodeoxycholic Acid, in Liver, Cell Line, Tumor, Intracellular Space (PMID 35724847)
- Bile Acids and Salts results in decreased cellular metabolic process, in THP-1 Cells, Macrophages (PMID 31195089)
- Bile Acids and Salts results in decreased cellular metabolic process, in Hepatic Stellate Cells, Cell Line, Transformed (PMID 31195089)
- Bile Acids and Salts results in decreased cellular metabolic process, in Liver, Cell Line, Tumor (PMID 35835356)
- [Isoniazid co-treated with Rifampin co-treated with Pyrazinamide co-treated with Ethambutol] affects the reaction [Bile Acids and Salts results in decreased cellular metabolic process], in Liver, Cell Line, Tumor (PMID 35835356)
- Bile Acids and Salts results in increased cellular response to antibiotic, in Hepatocytes, Cell Line, Tumor (PMID 32673658)
- [Bile Acids and Salts results in increased cellular response to antibiotic] which results in increased susceptibility to Isoniazid, in Hepatocytes, Cell Line, Tumor (PMID 32673658)
- [Bile Acids and Salts co-treated with Isoniazid] results in increased import across plasma membrane, in Hepatocytes, Cell Line, Tumor (PMID 32673658)
- [[Bile Acids and Salts co-treated with Isoniazid] results in increased import across plasma membrane] which results in increased uptake of Chenodeoxycholic Acid, in Hepatocytes, Cell Line, Tumor (PMID 32673658)
- [[Bile Acids and Salts co-treated with Isoniazid] results in increased import across plasma membrane] which results in increased uptake of Deoxycholic Acid, in Hepatocytes, Cell Line, Tumor (PMID 32673658)
- [[Bile Acids and Salts co-treated with Isoniazid] results in increased import across plasma membrane] which results in increased uptake of Glycochenodeoxycholic Acid, in Hepatocytes, Cell Line, Tumor (PMID 32673658)
- [[Bile Acids and Salts co-treated with Isoniazid] results in increased import across plasma membrane] which results in increased uptake of Glycocholic Acid, in Hepatocytes, Cell Line, Tumor (PMID 32673658)
- [[Bile Acids and Salts co-treated with Isoniazid] results in increased import across plasma membrane] which results in increased uptake of Taurochenodeoxycholic Acid, in Hepatocytes, Cell Line, Tumor (PMID 32673658)
- [[Bile Acids and Salts co-treated with Isoniazid] results in increased import across plasma membrane] which results in increased uptake of Taurodeoxycholic Acid, in Hepatocytes, Cell Line, Tumor (PMID 32673658)
- [[Bile Acids and Salts co-treated with Isoniazid] results in increased import across plasma membrane] which results in increased uptake of Taurolithocholic Acid, in Hepatocytes, Cell Line, Tumor (PMID 32673658)
- [[Bile Acids and Salts co-treated with Isoniazid] results in increased import across plasma membrane] which results in increased uptake of ursodoxicoltaurine, in Hepatocytes, Cell Line, Tumor (PMID 32673658)
- Bile Acids and Salts results in increased lipid droplet formation, in Liver, Intracellular Space (PMID 31195089)
- [alisol B 23-acetate results in increased negative regulation of bile acid biosynthetic process] which results in decreased abundance of Bile Acids and Salts, in Hepatocytes (PMID 35523117)
- pregna-4,17-diene-3,16-dione inhibits the reaction [[alisol B 23-acetate results in increased negative regulation of bile acid biosynthetic process] which results in decreased abundance of Bile Acids and Salts], in Hepatocytes (PMID 35523117)
- [Bile Acids and Salts co-treated with Isoniazid] results in increased positive regulation of apoptotic process, in Hepatocytes, Cell Line, Tumor (PMID 32673658)
- Bile Acids and Salts results in increased positive regulation of cytolysis, in Hepatocytes, Cell Line, Tumor (PMID 32673658)
- Isoniazid promotes the reaction [Bile Acids and Salts results in increased positive regulation of cytolysis], in Hepatocytes, Cell Line, Tumor (PMID 32673658)
